Pathway: chlorophyll biosynthesis
Organism: Brassica napus (Rape)

Class: Porphyrin-containing compound metabolism

Member: Glutamate-1-semialdehyde 2,1-aminomutase, chloroplastic, gene GSA, UniProt Q85WB7, EC 5.4.3.8
  (S)-4-amino-5-oxopentanoate = 5-aminolevulinate [RHEA:14265]
  Cofactors: pyridoxal 5'-phosphate
  Location: Plastid, chloroplast
